EC 2.7.1.189: autoinducer-2 kinase

Class: Transferases (EC 2.-.-.-) > Transferring phosphorus-containing groups (EC 2.7.-.-) > Phosphotransferases with an alcohol group as acceptor (EC 2.7.1.-)
Reaction catalysed:
- (S)-4,5-dihydroxypentane-2,3-dione + ATP = (2S)-2-hydroxy-3,4-dioxopentyl phosphate + ADP + H(+)
Rhea reactions: (S)-4,5-dihydroxypentane-2,3-dione + ATP = (2S)-2-hydroxy-3,4-dioxopentyl phosphate + ADP + H(+) (RHEA:15377)
Comments:
- The enzyme participates in a degradation pathway of the bacterial quorum-sensing autoinducer molecule AI-2.

Swiss-Prot proteins (25 in 25 organisms):
- Enterobacter sp. (strain 638): lsrK (A4WER6)
- Escherichia coli (strain ATCC 8739 / DSM 1576 / NBRC 3972 / NCIMB 8545 / WDCM 00012 / Crooks): lsrK (B1IRU9)
- Escherichia coli (strain K12 / DH10B): lsrK (B1XE99)
- Escherichia coli (strain K12): lsrK (P77432)
- Escherichia coli (strain SMS-3-5 / SECEC): lsrK (B1LFA4)
- Escherichia coli O139:H28 (strain E24377A / ETEC): lsrK (A7ZLW9)
- Escherichia coli O157:H7: lsrK (Q8XAY5)
- Escherichia coli O9:H4 (strain HS): lsrK (A8A064)
- Klebsiella pneumoniae subsp. pneumoniae (strain ATCC 700721 / MGH 78578): lsrK (A6TEC0)
- Photorhabdus laumondii subsp. laumondii (strain DSM 15139 / CIP 105565 / TT01) (Photorhabdus luminescens subsp. laumondii): lsrK (Q7N2E1)
- Salmonella choleraesuis (strain SC-B67): lsrK (Q57HE4)
- Salmonella paratyphi A (strain ATCC 9150 / SARB42): lsrK (Q5PJE9)
- Salmonella paratyphi B (strain ATCC BAA-1250 / SPB7): lsrK (A9MZF8)
- Salmonella typhi: lsrK (Q8Z2X3)
- Salmonella typhimurium (strain LT2 / SGSC1412 / ATCC 700720): lsrK (Q8ZKQ6)
- Yersinia enterocolitica serotype O:8 / biotype 1B (strain NCTC 13174 / 8081): lsrK (A1JJ57)
- Yersinia pestis: lsrK (Q0WJP7)
- Yersinia pestis (strain Pestoides F): lsrK (A4TQL2)
- Yersinia pestis bv. Antiqua (strain Angola): lsrK (A9R072)
- Yersinia pestis bv. Antiqua (strain Antiqua): lsrK (Q1C142)
- Yersinia pestis bv. Antiqua (strain Nepal516): lsrK (Q1CN11)
- Yersinia pseudotuberculosis serotype I (strain IP32953): lsrK (Q66EY7)
- Yersinia pseudotuberculosis serotype IB (strain PB1/+): lsrK (B2K3G3)
- Yersinia pseudotuberculosis serotype O:1b (strain IP 31758): lsrK (A7FMJ5)
- Yersinia pseudotuberculosis serotype O:3 (strain YPIII): lsrK (B1JLP8)
